Pathway figure: Homocysteine metabolism
Paper: Clinical Implications of Methylenetetrahydrofolate Reductase Mutations and Plasma Homocysteine Levels in Patients with Thromboembolic Occlusion. Won-Cheol Park, et al. Vasc Specialist Int. 2014 Dec;30(4):113-119. PMC4480315, F1
Text mining of the figure suggests these Homo sapiens genes: HLA-DRB1, MTHFR, CBS

Caption: Homocysteine metabolism. Remethylation cycle (A) and Transsulfuration pathway (B). THF, tetrahydrofolate; MTHFR, methylenetetrahydrofolate reductase; MS, methionine synthase; CBS, cystathionine β synthase; B12, vitamin B12; B6, vitamin B6.
